Reaction: H(+) [side 1] + ADP [side 1] + sulfate [side 1] + phosphate [side 1] = ATP [side 1] + sulfate [side 2] + H2O [side 1]
Mass and charge balanced. Transport between compartments.
Compounds:
- H(+) (MNXM1; mnx:PROTON), H, charge 1, SMILES [H+]
- ADP (MNXM40333; chebi:456216), C10H12N5O10P2, charge -3, SMILES NC1=NC=NC2=C1N=CN2[C@@H]1O[C@H](COP(=O)([O-])OP(=O)([O-])[O-])[C@@H](O)[C@H]1O
- sulfate (MNXM58; chebi:16189), O4S, charge -2, SMILES O=S(=O)([O-])[O-]
- phosphate (MNXM9; chebi:43474), HO4P, charge -2, SMILES [H]OP(=O)([O-])[O-]
- ATP (MNXM3; chebi:30616), C10H12N5O13P3, charge -4, SMILES NC1=NC=NC2=C1N=CN2[C@@H]1O[C@H](COP(=O)([O-])OP(=O)([O-])OP(=O)([O-])[O-])[C@@H](O)[C@H]1O
- H2O (WATER; mnx:WATER), H2O, charge 0, SMILES [H]O[H]

The same reaction in each source database:
- BiGG: ADP C10H12N5O10P2 [cytosol] + H+ [cytosol] + Phosphate [cytosol] + Sulfate [cytosol] = ATP C10H12N5O13P3 [cytosol] + H2O H2O [cytosol] + Sulfate [extracellular]
- BiGG: ADP C10H12N5O10P2 [cytosol] + H+ [cytosol] + Phosphate [cytosol] + Sulfate [cytosol] = ATP C10H12N5O13P3 [cytosol] + H2O H2O [cytosol] + Sulfate [periplasm]
- MetaCyc: ATP [inside] + sulfate [outside] + H2O [inside] => ADP [inside] + sulfate [inside] + phosphate [inside] + H+ [inside]
- ModelSEED: H2O [inside] + ATP [inside] + Sulfate [outside] = ADP [inside] + Phosphate [inside] + Sulfate [inside] + H+ [inside]
- ModelSEED: H2O [inside] + ATP [inside] + Sulfate [outside] = ADP [inside] + Phosphate [inside] + Sulfate [inside] + H+ [outside]
- VMH: Water [cytosol] + ATP [cytosol] + sulfate [extracellular] => h [cytosol] + ADP [cytosol] + hydrogenphosphate [cytosol] + sulfate [cytosol]
- VMH: Water [cytosol] + ATP [cytosol] + sulfate [periplasm] => h [cytosol] + ADP [cytosol] + hydrogenphosphate [cytosol] + sulfate [cytosol]

Names: Sulfate transport via ABC system; Sulfate transport via ABC system (periplasm); sulfate-transporting ATPase; 3.6.3.25-RXN.ce; ABC-70-RXN.cp; ATP phosphohydrolase (sulfate-importing); Sulfate-ABC transport; sulfate transport via ABC system; sulfatetransportviaABCsystem; transport of so42- (primary active atp); TRANS-RXN4LZ-6845.cd; ABC-type sulfate transporter
EC numbers: 3.6.3.25 (Transferred entry: 7.3.2.3); 7.3.2.3 (ABC-type sulfate transporter)
Source identifiers: BiGG SULabc, BiGG SULabcpp, MetaCyc ABC-70-RXN, ModelSEED rxn05153, ModelSEED rxn09276, ModelSEED rxn29239, VMH SULabc, VMH SULabcpp
MetaNetX MNXR104655
